Drug: Adinazolam (USAN/INN)
KEGG drug D02770

## Properties
- Formula: C19H18ClN5
- Exact mass: 351.1251
- Mol weight: 351.83

## Efficacy
- Antidepressant, Sedative-hypnotic

## Pathways of the targets
- Neuroactive ligand-receptor interaction (hsa04080)
- GABAergic synapse (hsa04727)

## Class
- Neuropsychiatric agent
- DG01914  Anxiolytics, benzodiazepine derivatives

## Classification
- Anatomical Therapeutic Chemical (ATC) classification > N NERVOUS SYSTEM > N05 PSYCHOLEPTICS > N05B ANXIOLYTICS > N05BA Benzodiazepine derivatives > N05BA07 Adinazolam
- Drug groups > Neuropsychiatric agent > DG01914  Anxiolytics, benzodiazepine derivatives > DG00911  Adinazolam
- Target-based classification of drugs > Ion channels > Ligand-gated ion channels > GABA (ionotropic) > GABR

## Comment
- Benzodiazepine derivative
- ATC code: N05BA07
- Chemical structure group: DG00911

## Cross-references
- CAS: 37115-32-5
- PubChem: 17396928
- ChEBI: 251412
- LigandBox: D02770
- NIKKAJI: J19.718A
